EC 2.7.11.1: non-specific serine/threonine protein kinase (BRENDA) (part 24 of 28)

Protein in Nicotiana tabacum: NtCK2a1 (Q8LP30) (clone NtCK2a1; cv. Samsun NN) [Matsushita 2003]; NTHK2 (Q9SDY2) (NTHK2) [Zhang 2004]; pk2 (Q709M0), pk1 (Q709M1) (pk2 (Q709M0): cv. Petit Havana; pk1 (Q709M1): cv. Petit Havana) [Dissanayake 2004]
Reaction and mechanism in Nicotiana tabacum: ATP + a [protein]-(L-serine/L-threonine) = ADP + a [protein]-(L-serine/L-threonine) phosphate (the enzyme shows Mn2+-dependent serine/threonine kinase and Ca2+-dependent histidine kinase, EC 2.7.13.3, activities) [Zhang 2004]
Natural substrates and products in Nicotiana tabacum: NTHK2 is an ethylene receptor protein [Zhang 2004]
Substrates and products in Nicotiana tabacum: ATP + tomato mosaic virus movement protein -> ADP + phosphorylated tomato mosaic virus movement protein (recombinant CK2 catalytic subunit, substrate is phosphorylated at S261 and T256 of the C-terminus) [Matsushita 2003]; substrate specificity of full-length enzyme and truncated mutant enzymes, overview, NTHK2 kinase performs autophosphorylation, the enzyme shows Mn2+-dependent serine/threonine kinase and Ca2+-dependent histidine kinase, EC 2.7.13.3, activities [Zhang 2004]; PK1 performs autophosphorylation [Dissanayake 2004]; PK2 performs autophosphorylation [Dissanayake 2004]
Cofactors in Nicotiana tabacum: ATP [Matsushita 2003, Zhang 2004, Dissanayake 2004]
Metals and ions in Nicotiana tabacum: Ca2+ (can substitute for Mn2+ in serine/threonine kinase activity) [Zhang 2004]; Mn2+ (dependent on, required for serine/threonine kinase activity) [Zhang 2004]; the enzyme shows Mn2+-dependent serine/threonine kinase and Ca2+-dependent histidine kinase, EC 2.7.13.3, activities [Zhang 2004]; Mg2+ [Dissanayake 2004]; Mn2+ [Dissanayake 2004]
Activators (+) in Nicotiana tabacum: NTHK2 is an inducible enzyme [Zhang 2004]
Inhibitors (-) in Nicotiana tabacum: heparin (recombinant GST-CK2 catalytic subunit) [Matsushita 2003]; EDTA [Zhang 2004]
Localisation in Nicotiana tabacum: cytosol [Dissanayake 2004]
Source tissue in Nicotiana tabacum: leaf [Matsushita 2003]; developmental expression, overview [Dissanayake 2004]; PK1 is not expressed in other tissues, developmental expression in pollen, overview [Dissanayake 2004]; petal [Dissanayake 2004]; pistil [Dissanayake 2004]; pollen [Dissanayake 2004]; pollen tube [Dissanayake 2004]
Post-translational modification in Nicotiana tabacum: phosphoprotein (autophosphorylation of recombinant GST-CK2 catalytic subunit) [Matsushita 2003]; phosphoprotein (the NTHK2 kinase performs serine/threonine autophosphorylation) [Zhang 2004]; phosphoprotein (autophosphorylation of PK1) [Dissanayake 2004]; phosphoprotein (autophosphorylation of PK2) [Dissanayake 2004]
Variants in Nicotiana tabacum: H384Q (site-directed mutagenesis, the mutant cannot perform autophosphorylation of the receiver domain, but still phosphorylates its kinase domain) [Zhang 2004]; construction of several NTHK2 kinase truncation mutants, overview [Zhang 2004]
Subunits in Nicotiana tabacum: x * 39200, PK1, calculated from amino acid sequence [Dissanayake 2004]; x * 39500, PK2, calculated from amino acid sequence [Dissanayake 2004]
Molecular weight in Nicotiana tabacum: 39200 Da (x * 39200, PK1, calculated from amino acid sequence) [Dissanayake 2004]; 39500 Da (x * 39500, PK2, calculated from amino acid sequence) [Dissanayake 2004]
pH optimum in Nicotiana tabacum: 7.6 (assay at) [Zhang 2004]; 7.5 (assay at) [Dissanayake 2004]
Temperature optimum in Nicotiana tabacum: 22 °C (assay at) [Zhang 2004]; 30 °C (assay at) [Dissanayake 2004]
Cloning in Nicotiana tabacum: DNA sequence determination, expression of the catalytic subunit of CK2 as GST-fusion protein in Escherichia coli [Matsushita 2003]; NTHK2 DNA and amino acid sequence determination and analysis, expression of GST-fusion in Escherichia coli, expression of full-length and truncated NTHK2 kinase wild-type and mutants in Schizosaccharomyces pombe strain SP-Q01 [Zhang 2004]; DNA and amino acid sequence determination and analysis of protein kinase PK1, expression as GST-fusion protein in Escherichia coli strain BL21 [Dissanayake 2004]; DNA and amino acid sequence determination and analysis of protein kinase PK2, expression as GST-fusion protein in Escherichia coli strain BL21 [Dissanayake 2004]
Purification in Nicotiana tabacum: recombinant GST-fusion catalytic subunit of CK2 from Escherichia coli by glutathione affinity chromatography, the GST-tag is cleaved off [Matsushita 2003]; recombinant GST-fusion full-length and truncated NTHK2 kinase wild-type and mutants from Escherichia coli by glutathione affinity chromatography [Zhang 2004]; recombinant GST-fusion PK1 from Escherichia coli strain BL21 by glutathione affinity chromatography, the GST-tag is cleaved off [Dissanayake 2004]; recombinant GST-fusion PK2 from Escherichia coli strain BL21 by glutathione affinity chromatography, the GST-tag is cleaved off [Dissanayake 2004]
Names used in Nicotiana tabacum: casein kinase 2 [Matsushita 2003]; CK2 [Matsushita 2003]; ethylene receptor protein NTHK2 [Zhang 2004]; NTHK2 kinase [Zhang 2004]; PK1 [Dissanayake 2004]; PK2 [Dissanayake 2004]; serine/threonine-specific protein kinase [Dissanayake 2004]

Protein in Xenopus laevis: rps6ka (P10665), P10666 [Jones 1988]; stk11 (Q91604) [Su 1996]; chek1 (Q6DE87) [Nakajo 1999, Kumagai 1998]; csnk2a1 (P28020) (alpha'-chain) [Jedlicki 1992]; at least 3 different isozymes PKNalpha/PKN-1/PAK-1, PKNbeta, and PRK2/PKNgamma/PAK-2 [Mukai 2003]; isozymes alpha, beta, gamma1, gamm2, gamma3, delta, and epsilon [Price 2006]
Reaction and mechanism in Xenopus laevis: ATP + a [protein]-(L-serine/L-threonine) = ADP + a [protein]-(L-serine/L-threonine) phosphate (catalytic mechanism and regulation of PKN) [Mukai 2003]
Natural substrates and products in Xenopus laevis: Chk1 protein kinase mediates a caffeine-sensitive pathway of checkpoint control [Nakajo 1999]; the damage/replication G2 checkpoint kinase Chk1 phosphorylates and inhibits Cdc25C, a Cdc2 Tyr-15 phosphatase, thereby directly linking the G2 checkpoint to negative regulation of Cdc2. Might function either as a G2 checkpoint kinase or as an ordinary cell cycle regulator in prophase-I-arrested oocytes [Nakajo 1999]; regulation mechanism and biological function of PKN, the enzyme is involved in cell cycle control [Mukai 2003]; ATP + adenomatous polyposis coli protein -> ADP + phosphorylated adenomatous polyposis coli protein (i.e. APC, APC is phosphorylated in vitro by CKIdelta and CKIepsilon) [Price 2006]; ATP + beta-catenin -> ADP + phosphorylated beta-catenin (phosphorylation at Ser45, priming GSK3beta phosphorylation) [Price 2006]; ATP + protein Cubitus interruptus -> ADP + phosphorylated protein Cubitus interruptus (Ci proteins are important in regulation of Hedgehog signaling, overview) [Price 2006]; ATP + protein LRP6 -> ADP + phosphorylated protein LRP6 (CKIgamma) [Price 2006]; ATP + protein TCF3 -> ADP + phosphorylated protein TCF3 (CKIepsilon) [Price 2006]; multiple CKI family members play a role in both positively and negatively regulating Wnt and Hedgehog signaling, and the regulation of the stability of cytoplasmic beta-catenin, detailed overview, the partial degradation of Ci is promoted by phosphorylation and by a cytoplasmic complex, which includes Costal-2, a microtubule-binding protein, and Fused, a serine-threonine protein kinase [Price 2006]
Substrates and products in Xenopus laevis: ATP + protein -> ADP + phosphoprotein (autophosphorylation of Thr192) [Su 1996]; ATP + Cdc25C -> ADP + phosphorylated Cdc25C [Nakajo 1999]; casein + ATP -> phosphorylated casein + ADP [Jedlicki 1992]; enzyme performs autophosphorylation, PKN binds several associated proteins via its ACC domain [Mukai 2003]; ATP + protein Cubitus interruptus -> ADP + phosphorylated protein Cubitus interruptus (i.e. Ci, e.g. Ci-75 or Ci-155) [Price 2006]
Cofactors in Xenopus laevis: ATP [Mukai 2003, Price 2006]
Metals and ions in Xenopus laevis: Mg2+ (reaction prefers Mn2+ to Mg2+) [Su 1996]; Mn2+ (reaction prefers Mn2+ to Mg2+) [Su 1996]
Activators (+) in Xenopus laevis: arachidonic acid (activates in vitro, binds at the autoinhibitory site at the C-terminal C2-domain) [Mukai 2003]; phosphorylation of PKN is required for full activation [Mukai 2003]; small GTPase Rho (small GTPase, binds and activates PKN) [Mukai 2003]
Inhibitors (-) in Xenopus laevis: PKN possesses an autoinhibitory site at the C-terminal C2 domain, which also binds activating arachidonic acid [Mukai 2003]; CKI-7 [Price 2006]
Source tissue in Xenopus laevis: ovary [Jones 1988]; embryo [Su 1996, Mukai 2003, Price 2006]; oocyte [Jedlicki 1992]; isozymes show different tissue distribution [Mukai 2003]; cell culture [Price 2006]
Post-translational modification in Xenopus laevis: phosphoprotein (Xchk1 is highly phosphorylated in the presence of unreplicated or damaged DNA, and this phosphorylation is abolished by caffeine) [Nakajo 1999]; phosphoprotein (phosphorylation is required for full activation) [Mukai 2003]
Variants in Xenopus laevis: K81I (mutation totally abolishes kinase activity) [Su 1996]; injection of kinase-dead CKIepsilon into early Xenopus embryos causes defects in convergent extension during gastrulation [Price 2006]
Subunits in Xenopus laevis: isozyme structure analysis, PKN kinase contains a catalytic domain homologous to that of protein kinase C, as well as a unique regulatory region containing antiparallel coiled-coil domain, the ACC domain, and an autoinhibitory C2 domain binding activators [Mukai 2003]; outside of the kinase domain, CKI family members fall into subfamilies that have little homology to each other and differ in the length and amino acid sequence of their N- and C-terminal extensions [Price 2006]
Names used in Xenopus laevis: ribosomal protein S6 kinase II alpha [Jones 1988]; ribosomal protein S6 kinase II beta [Jones 1988]; S6KII alpha [Jones 1988]; serine/threonine-protein kinase 11 [Su 1996]; XEEK1 kinase [Su 1996]; Chk1 kinase [Nakajo 1999, Kumagai 1998]; serine/threonine-protein kinase Chk1 [Nakajo 1999]; casein kinase II [Jedlicki 1992]; PKN belongs to the AGC subfamily of protein kinases [Mukai 2003]; PKN [Mukai 2003]; casein kinase I [Price 2006]; the enzyme belongs to the CKI family of serine/threonine protein kinases [Price 2006]

Protein in Zea mays: CPK2 (P49101) [Patil 1995]; ACK2 (P28523) (alpha-chain) [Dobrowolska 1991]; Q6TQF8 [Reyes de la Cruz 2004]; studied in [Lebska 2010]; ACK2 (P28523) (casein kinase II subunit alpha) [Guerra 1998, Niefind 1998]; ACK2 (P28523) [Niefind 1999]
Natural substrates and products in Zea mays: ATP + ribosomal protein S6 -> ADP + phosphorylated ribosomal protein S6 (specifically phosphorylated by S6K) [Reyes de la Cruz 2004]; ATP + maize eukaryotic translation initiation factor 5A -> ADP + phosphorylated maize eukaryotic translation initiation factor 5A [Lebska 2010]
Substrates and products in Zea mays: ATP + RSK peptide -> ADP + RSK phosphopeptide [Reyes de la Cruz 2004]; ATP + maize eukaryotic translation initiation factor 5A -> ADP + phosphorylated maize eukaryotic translation initiation factor 5A (phosphorylation at Ser2 by CK2. Zea mays, Arabidopsis thaliana, and Saccharomyces cerevisiae eIF5A wild-type proteins are efficient substrates, while their S2A mutants are not phosphorylated, the S4A mutant is phosphorylated) [Lebska 2010]; ATP + RRRDDDSDDD -> ADP + RRRDDDpSDDD (synthetic peptide substrate) [Guerra 1998]; ATP + a protein -> ADP + a phosphoprotein (the enzyme shows dual-cosubstrate specificity because it provides enough space for a hydrogenbonding frame-shift at the nucleotide-binding site and because water molecules allow the purine bases to use the full hydrogen-bonding potential of this site) [Niefind 1999]; GTP + a protein -> GDP + a phosphoprotein (the enzyme shows dual-cosubstrate specificity because it provides enough space for a hydrogenbonding frame-shift at the nucleotide-binding site and because water molecules allow the purine bases to use the full hydrogen-bonding potential of this site) [Niefind 1999]
Cofactors in Zea mays: ATP [Reyes de la Cruz 2004, Lebska 2010]
Metals and ions in Zea mays: Ca2+ (enzyme contains a neural visinin-like calcium-binding domain) [Patil 1995]; Mg2+ [Reyes de la Cruz 2004]; Mg2+ (required) [Lebska 2010]
Activators (+) in Zea mays: S6K is activated by phosphorylation at Thr468 during seed germination, the process can be induced by an insulin signaling transduction pathway and blocked by rapamycin in germinating axes [Reyes de la Cruz 2004]
Function in Zea mays: physiological function (phosphorylation of Ser2 plays a role in regulation of nucleocytoplasmic shuttling of eukaryotic translation initiation factor 5A in plant cells) [Lebska 2010]
Localisation in Zea mays: ribosome [Reyes de la Cruz 2004]; nucleus [Lebska 2010]
Source tissue in Zea mays: embryo [Reyes de la Cruz 2004]; embryonic axis (embryonic, germinating, enzyme activity increases during seed germination due to increased enzyme activation by phosphorylation at Thr468) [Reyes de la Cruz 2004]; leaf [Lebska 2010]; seedling [Lebska 2010]
Subunits in Zea mays: x * 62000, S6K, SDS-PAGE [Reyes de la Cruz 2004]; heterotetramer [Niefind 1999]
Molecular weight in Zea mays: 62000 Da (x * 62000, S6K, SDS-PAGE) [Reyes de la Cruz 2004]
pH optimum in Zea mays: 7 (assay at) [Reyes de la Cruz 2004]; 8 (assay at) [Lebska 2010, Guerra 1998]
Temperature optimum in Zea mays: 24 °C (assay at) [Reyes de la Cruz 2004]; 37 °C (assay at) [Guerra 1998]
Crystal structure in Zea mays: sitting-drop variant of the vapour-diffusion method [Guerra 1998]; crystallized by vapour diffusion method. Crystal structure, at 2.1 A resolution, of recombinant alpha subunit of protein kinase CK2a in the presence of ATP and Mg2+, shows the enzyme in an active conformation stabilized by interactions of the N-terminal region with the activation segment and with a cluster of basic residues known as the substrate recognition site. The active centre is occupied by a partially disordered ATP molecule with the adenine base attached to a novel binding site of low specificity. This finding explains the observation that CK2, unlike other protein kinases, can use both ATP and GTP as phosphorylating agents [Niefind 1998]; the structures of the catalytic subunit of protein kinase CK2 from Zea mays complexed with Mg2+ and with analogs of ATP or GTP are determined to 2.2 A resolution [Niefind 1999]
Cloning in Zea mays: expression in Escherichia coli [Patil 1995, Niefind 1998, Niefind 1999]; ZmS6K gene DNA and amino acid sequence determination and analysis [Reyes de la Cruz 2004]; cloning of catalytic subunit alpha of CK2, i.e. ZmCK2alpha-1, and expression as GST-tagged enzyme in Escherichia coli strain BL21(DE3) [Lebska 2010]; cloned and overexpressed in the Escherichia coli strain pT7-7/BL21(DE3) [Guerra 1998]
Purification in Zea mays: native CK2 from seedlings by ammonium sulfate fractionation, cation exchange chromatography, ultrafiltration, dialysis, anion exchange chromatography, again ultrafiltration, and gel filtration [Lebska 2010]
Names used in Zea mays: calcium-dependent protein kinase 2 [Patil 1995]; casein kinase 2 [Dobrowolska 1991, Lebska 2010]; ribosomal S6 protein kinase [Reyes de la Cruz 2004]; S6K [Reyes de la Cruz 2004]; CK2 [Lebska 2010, Niefind 1998]; protein kinase CK2 [Niefind 1999]

Protein in Archaeoglobus fulgidus: rio2 (O30245) [LaRonde-LeBlanc 2004, LaRonde-LeBlanc 2005]; rio1 (O28471) [Laronde-Leblanc 2005, Kiburu 2012]
Natural substrates and products in Archaeoglobus fulgidus: kinase Rio2 is required for rRNA cleavage in 40S ribosomal subunit maturation [LaRonde-LeBlanc 2004]
Substrates and products in Archaeoglobus fulgidus: ATP + alpha-casein -> ADP + phosphorylated alpha-casein (dephosphorylated alpha-casein) [LaRonde-LeBlanc 2004]; ATP + histone -> ADP + phosphorylated histone [LaRonde-LeBlanc 2004]; ATP + myelin basic protein -> ADP + phosphorylated myelin basic protein [LaRonde-LeBlanc 2004]; Rio2 performs autophosphorylation [LaRonde-LeBlanc 2004]; ATP + a protein -> ADP + a phosphoprotein [Kiburu 2012]
Cofactors in Archaeoglobus fulgidus: ATP (binding structure involving residues K168, S53, and D166, overview) [LaRonde-LeBlanc 2004]
Metals and ions in Archaeoglobus fulgidus: Mg2+ [LaRonde-LeBlanc 2004]
Inhibitors (-) in Archaeoglobus fulgidus: ATP (substrate inhibition. At ATP concentrations above 0.1 mM, kinase activity begins to drop until at 100 mM it becomes almost unmeasurable) [Kiburu 2012]; Toyocamycin (toyocamycin binds in the ATP binding pocket of the protein more tightly than ATP/Mg2+) [Kiburu 2012]
Ki in Archaeoglobus fulgidus: 0.0071 mM for ATP (pH 8.0, 37°C) [Kiburu 2012]
KM in Archaeoglobus fulgidus: 0.0008 mM for ATP (pH 8.0, 37°C) [Kiburu 2012]
Function in Archaeoglobus fulgidus: physiological function (the enzyme is necessary for the final processing step of maturing the 18S ribosomal rRNA) [LaRonde-LeBlanc 2005]
Post-translational modification in Archaeoglobus fulgidus: phosphoprotein (Rio2 performs autophosphorylation) [LaRonde-LeBlanc 2004]; phosphoprotein (autophosphorylation at Ser128) [LaRonde-LeBlanc 2005]; phosphoprotein (Ser108 represents the sole autophosphorylation site of Aeroglobus fulgidus Rio1) [Laronde-Leblanc 2005]
Subunits in Archaeoglobus fulgidus: the kinase domain is tightly connected to a wHTH domain [LaRonde-LeBlanc 2004]; oligomer (x * 30100, calculated from sequence, autophosphorylation by Rio1 reduces oligomer formation and promotes monomerization, resulting in the most active species. Interaction of Rio1 kinase with toyocamycin reveals a conformational switch that controls oligomeric state and catalytic activity) [Kiburu 2012]
Molecular weight in Archaeoglobus fulgidus: 30100 Da (x * 30100, calculated from sequence, autophosphorylation by Rio1 reduces oligomer formation and promotes monomerization, resulting in the most active species. Interaction of Rio1 kinase with toyocamycin reveals a conformational switch that controls oligomeric state and catalytic activity) [Kiburu 2012]
pH optimum in Archaeoglobus fulgidus: 7.5 (assay at) [LaRonde-LeBlanc 2004, Laronde-Leblanc 2005]
Temperature optimum in Archaeoglobus fulgidus: 37 °C (assay at) [LaRonde-LeBlanc 2004]
Thermal stability in Archaeoglobus fulgidus: 76 °C (Tm-value of unbound enzyme) [Kiburu 2012]; 82 °C (Tm-value in presence of ATP and Mg2+) [Kiburu 2012]; 82 °C (Tm-value in presence of sangivamycin) [Kiburu 2012]; 88 °C (Tm-value in presence of toyocamycin) [Kiburu 2012]
Crystal structure in Archaeoglobus fulgidus: purified recombinant wild-type and selenomethionine-labeled Rio2, hanging drop vapour diffusion method, equal volumes of protein solution, containing 5-12% PEG 900, and 0.1 M phosphate citrate buffer, pH 3.6-4.1, and reservoir solution, versus 1 ml reservoir solution, purified recombinant Rio2 complexed with ATP using 0.1 M Tris, pH 7.5, 20 mM ATP, 20 mM MgCl2, 20 mM adenosine 5'-(beta,gamma-imino)triphosphate, and 20% ethylene glycol, 20°C, 2-4 days, X-ray diffraction structure determination and analysis at 2.0 A resolution [LaRonde-LeBlanc 2004]; hanging drop vapor diffusion in 1 ml wells containing 512% poly(ethylene glycol) 900 and 100 mM sodium phosphate/citrate buffer, pH 3.64.1. Crystallization of the enzyme after incubation with ATP or ADP and Mn2+. Co-crystal structures of Rio2ATPMn and Rio2ADPMn are solved at 1.84 and 1.75 A resolution, respectively [LaRonde-LeBlanc 2005]; hanging drop vapor diffusion method, high resolution crystal structures of Archaeoglobus fulgidus Rio1 in the presence and absence of bound nucleotides [Laronde-Leblanc 2005]; X-ray crystal structure of toyocamycin bound to Rio1 at 2.0 A, toyocamycin binds in the ATP binding pocket of the protein [Kiburu 2012]
Cloning in Archaeoglobus fulgidus: expression of Rio2 in Escherichia coli [LaRonde-LeBlanc 2004]; expression in Escherichia coli [Laronde-Leblanc 2005]
Purification in Archaeoglobus fulgidus: recombinant Rio2 from Escherichia coli by adsorption chromatography and gel filtration [LaRonde-LeBlanc 2004]
Names used in Archaeoglobus fulgidus: the enzyme belongs to the Rio family, Rio2 subfamily, of serine/threonine protein kinases [LaRonde-LeBlanc 2004]; Rio2 [LaRonde-LeBlanc 2004]; RIO serine protein kinase [LaRonde-LeBlanc 2005]; Rio2 protein [LaRonde-LeBlanc 2005]; serine kinase Rio1 [Laronde-Leblanc 2005]; afRio1 kinase [Kiburu 2012]; Rio1 kinase [Kiburu 2012]

Protein in Carassius auratus: A0A0F6PAW6 [Xie 2015a, Xie 2015b]
Natural substrates and products in Carassius auratus: ATP + a protein -> ADP + a phosphoprotein [Xie 2015a]
Inhibitors (-) in Carassius auratus: erlotinib [Xie 2015a]; gefitinib [Xie 2015a]; SB203580 [Xie 2015a]; no inhibitin by gefitinib and erlotinib. DMSO at up to 0.1% has no effect on enzyme activity [Xie 2015b]; SB203580 (the p38 MAPK pathway inhibitor inhibits enzyme activity of RIP2) [Xie 2015b]
Function in Carassius auratus: physiological function (RIP2 is a critical protein involved in the modulation of macrophage pro-inflammatory responses in teleosts. RIP2 overexpression causes the activation of the NF-?B signal pathway) [Xie 2015b]
Expression in Carassius auratus: up-regulated (significant increase in the RIP2 mRNA levels in goldfish macrophages are observed after treatment with all Nod1/Nod2 ligands at 12 h. mRNA and protein levels of the enzyme are up regulated at 12 h after exposure to Aeromonas salmonicida and Mycobacterium marinum) [Xie 2015a]; up-regulated (RIP2 is upregulated by lipopolysaccharide, peptidoglycan, and muramyl dipeptide treatment after 6 h, and by all Nod1/Nod2 ligands after 12 h. The enzyme expression is also upregulated by heat-killed Aeromonas salmonicida, and heat-killed or live Mycobacterium marinum) [Xie 2015b]
Source tissue in Carassius auratus: monocyte [Xie 2015a, Xie 2015b]; spleen [Xie 2015a]; splenocyte [Xie 2015a, Xie 2015b]; brain (higher expression level) [Xie 2015b]; gill [Xie 2015b]; heart (low enzyme level) [Xie 2015b]; intestine [Xie 2015b]; kidney [Xie 2015b]; liver (very low enzyme level) [Xie 2015b]; macrophage [Xie 2015b]; tissue-specific quantitative expression analysis indicates the highest mRNA levels of RIP2 in the spleen, followed by brain, intestine, gill, and kidney [Xie 2015b]; muscle (low enzyme level) [Xie 2015b]; neutrophil [Xie 2015b]; spleen (very high expression level) [Xie 2015b]
Subunits in Carassius auratus: x * 65000, recombinant enzyme, SDS-PAGE [Xie 2015a]; x * 65700, about, sequence calculation [Xie 2015b]
Molecular weight in Carassius auratus: 65000 Da (x * 65000, recombinant enzyme, SDS-PAGE) [Xie 2015a]
pI in Carassius auratus: 6.05 (sequence calculation) [Xie 2015b]
Organic solvents in Carassius auratus: DMSO (at up to 0.1% has no effect on enzyme activity) [Xie 2015b]
Cloning in Carassius auratus: expressed in Escherichia coli BL21 Star One Shot cells [Xie 2015a]; gene RIPK2, DNA and amino acid sequence determination and analysis, phylogenetic analysis, quantitative expression analysis, cloning and recombinant expression of His-tagged enzyme in Escherichia coli strain BL21 [Xie 2015b]
Purification in Carassius auratus: MagneHis nickel column chromatography [Xie 2015a]; recombinant His-tagged enzyme from Escherichia coli strain BL21 by nickel affinity chromatography [Xie 2015b]
Names used in Carassius auratus: CARD3 [Xie 2015a]; CARDIAK [Xie 2015a]; receptor-interacting serine/threonine kinase 2 [Xie 2015a, Xie 2015b]; RICK [Xie 2015a]; RIP2 [Xie 2015a, Xie 2015b]; RIPK2 [Xie 2015a, Xie 2015b]

Protein in Deinococcus radiodurans: rqkA (Q9RRH3) [Rajpurohit 2013a, Rajpurohit 2013b]
Natural substrates and products in Deinococcus radiodurans: ATP + PprA protein -> ADP + PprA phosphoprotein (phosphorylation at threonine 72, serine 112, and threonine 144) [Rajpurohit 2013a]
Substrates and products in Deinococcus radiodurans: ATP + maltose binding protein -> ADP + phospho-maltose binding protein [Rajpurohit 2013b]; ATP + PprA -> ADP + phospho-PprA (RqkA phosphorylates PprA at T72, S112, and T144 in vitro with the majority of it goes to T72 site. Unlike wild-type PprA and single mutants of T72, S112, and T144 residues, the T72A/S112A double and T72A/S112A/T144A triple mutant derivatives of PprA are no substrates. In vivo phosphorylation of PprA and mapping of its phosphosites, overview) [Rajpurohit 2013b]; RqkA performs autophosphorylation [Rajpurohit 2013b]
Cofactors in Deinococcus radiodurans: ATP [Rajpurohit 2013b]
Metals and ions in Deinococcus radiodurans: Mg2+ (required) [Rajpurohit 2013b]
Activators (+) in Deinococcus radiodurans: the activation loop is an important regulatory domain for kinase function, and is known for conformational and functional plasticity [Rajpurohit 2013b]
Function in Deinococcus radiodurans: physiological function (serine/threonine phosphorylation of PprA protein by the enzyme supports its role in radioresistance of Deinococcus radiodurans) [Rajpurohit 2013a]; evolution (enzyme RqkA has all theconserved motifs like P-loop, helix-C, DFG motif, and catalytic loop, as known in other eukaryotic STPKs, eukaryotic type serine/threonine protein kinases phosphorylation motifs, overview) [Rajpurohit 2013b]; malfunction (deletion of gene rqkA in pprA::cat background enhances radiosensitivity of the pprA mutant, which became nearly similar to DELTArqkA resistance to gamma-radiation) [Rajpurohit 2013b]; enzyme RqkA has all the conserved motifs like P-loop, helix-C, DFG motif, and catalytic loop, as known in other eukaryotic STPKs. Topology analysis predicts RqkA as an N-in, C-out membrane protein with three transmembrane domains hypothetically placing the catalytic domain in cyto-plasm and the sensory C-terminal domain possibly in periplasmic space, structure-function analysis, overview [Rajpurohit 2013b]; physiological function (lysine 42 (K42), located in N-terminal lobe of kinase domain of RqkA, is essential for catalytic functions and the kinase activity of RqkA as well as phosphorylation of PprA. PprA is a DNA binding protein and stimulate DNA ligase activity. PprA is activated by phosphorylation. Enzyme RqkA has roles in gamma-radiation resistance of Deinococcus radiodurans. RqkA residues S162, T169 and S171 are present in the activation loop and are the possible phosphoacceptor sites) [Rajpurohit 2013b]
Post-translational modification in Deinococcus radiodurans: phosphoprotein (enzyme RqkA performs autophosphorylation) [Rajpurohit 2013b]
Variants in Deinococcus radiodurans: K42A (inactive) [Rajpurohit 2013a]; S171A (the mutant shows about 10% of wild type activity) [Rajpurohit 2013a]; T169A (the mutant shows about 5% of wild type activity) [Rajpurohit 2013a]; T169A/S171A (the mutant shows less than 1% of wild type activity) [Rajpurohit 2013a]; K42A (site-directed mutagenesis, inactive mutant, the K42A mutant shows neither autophosphorylation nor phosphorylation of maltose binding protein) [Rajpurohit 2013b]; K42Aan inactive mutant of RqkA, that fails to recover the loss of gamma radiation resistance in DELTArqkA cells, while T169A and S171A proteins recover the cells partially, which decreases further in double mutant T169A/S171A. Level of complementation is nearly 3-5 fold less by T169A and S171A derivatives and more than 20folds less byT169A/S171A double mutant as compared to wild-type RqkA at10kGy gamma radiation dose [Rajpurohit 2013b]; S162A (site-directed mutagenesis, the mutant shows activity similar to the wild-type protein kinase activity) [Rajpurohit 2013b]; S171A (site-directed mutagenesis, the mutant shows 10% of wild-type protein kinase activity) [Rajpurohit 2013b]; T169A (site-directed mutagenesis, the mutant shows 5% of wild-type protein kinase activity) [Rajpurohit 2013b]; T169A/S171A (site-directed mutagenesis, the mutant shows 1% of wild-type protein kinase activity) [Rajpurohit 2013b]
pH optimum in Deinococcus radiodurans: 7 (assay at) [Rajpurohit 2013b]
Temperature optimum in Deinococcus radiodurans: 37 °C (assay at) [Rajpurohit 2013b]
Cloning in Deinococcus radiodurans: expressed in Escherichia coli BL21 (DE3) pLysS cells [Rajpurohit 2013a]; gene rpkA, recombinant expression of wild-type and mutant enzymes in Escherichia coli strain BL21(DE3)pLysS [Rajpurohit 2013b]
Purification in Deinococcus radiodurans: nickel affinity column chromatography [Rajpurohit 2013a]; recombinant wild-type and mutant enzymes from Escherichia coli strain BL21(DE3)pLysS by nickel affinity chromatography [Rajpurohit 2013b]
Names used in Deinococcus radiodurans: DR2518 (locus name) [Rajpurohit 2013a]; RqkA [Rajpurohit 2013a, Rajpurohit 2013b]; DNA damage-responsive serine/threonine-protein kinase (UniProt) [Rajpurohit 2013b]; DR2518 [Rajpurohit 2013b]; DR_2518 [Rajpurohit 2013b]; eukaryotic type serine/threonine protein kinase [Rajpurohit 2013b]; pprA [Rajpurohit 2013b]; rpkA [Rajpurohit 2013b]

References:
[Jones 1988] Jones, S.W.; Erikson, E.; Blenis, J.; Maller, J.L.; Erikson, R.L. A Xenopus ribosomal protein S6 kinase has two apparent kinase domains that are each similar to distinct protein kinases (1988), Proc. Natl. Acad. Sci. USA, 85, 3377-3381.
[Patil 1995] Patil, S.; Takezawa, D.; Poovaiah, B.W. Chimeric plant calcium/calmodulin-dependent protein kinase gene with a neural visinin-like calcium-binding domain (1995), Proc. Natl. Acad. Sci. USA, 92, 4897-4901.
[Su 1996] Su, J.Y.; Erikson, E.; Maller, J.L. Cloning and characterization of a novel serine/threonine protein kinase expressed in early Xenopus embryos (1996), J. Biol. Chem., 271, 14430-14437.
[Nakajo 1999] Nakajo, N.; Oe, T.; Uto, K.; Sagata, N. Involvement of Chk1 kinase in prophase I arrest of Xenopus oocytes (1999), Dev. Biol., 207, 432-444.
[Kumagai 1998] Kumagai, A.; Guo, Z.; Emami, K.H.; Wang, S.X.; Dunphy, W.G. The Xenopus Chk1 protein kinase mediates a caffeine-sensitive pathway of checkpoint control in cell-free extracts (1998), J. Cell Biol., 142, 1559-1569.
[Dobrowolska 1991] Dobrowolska, G.; Boldyreff, B.; Issinger, O.G. Cloning and sequencing of the casein kinase 2 alpha subunit from Zea mays (1991), Biochim. Biophys. Acta, 1129, 139-140.
[Jedlicki 1992] Jedlicki, A.; Hinrichs, M.V.; Allende, C.C.; Allende, J.E. The cDNAs coding for the alpha- and beta-subunits of Xenopus laevis casein kinase II (1992), FEBS Lett., 297, 280-284.
[Reyes de la Cruz 2004] Reyes de la Cruz, H.; Aguilar, R.; Sanchez de Jimenez, E. Functional characterization of a maize ribosomal S6 protein kinase (ZmS6K), a plant ortholog of metazoan p70(S6K) (2004), Biochemistry, 43, 533-539.
[Mukai 2003] Mukai, H. The structure and function of PKN, a protein kinase having a catalytic domain homologous to that of PKC (2003), J. Biochem., 133, 17-27.
[Matsushita 2003] Matsushita, Y.; Ohshima, M.; Yoshioka, K.; Nishiguchi, M.; Nyunoya, H. The catalytic subunit of protein kinase CK2 phosphorylates in vitro the movement protein of Tomato mosaic virus (2003), J. Gen. Virol., 84, 497-505.
[Zhang 2004] Zhang, Z.G.; Zhou, H.L.; Chen, T.; Gong, Y.; Cao, W.H.; Wang, Y.J.; Zhang, J.S.; Chen, S.Y. Evidence for serine/threonine and histidine kinase activity in the tobacco ethylene receptor protein NTHK2 (2004), Plant Physiol., 136, 2971-2981.
[Dissanayake 2004] Dissanayake, K.; Castillo, C.; Takasaki, T.; Nakanishi, T.; Norioka, N.; Norioka, S. Molecular cloning, functional expression and characterization of two serine/threonine-specific protein kinases from Nicotiana tabacum pollen (2004), Sex. Plant Reprod., 17, 165-175.
[LaRonde-LeBlanc 2004] LaRonde-LeBlanc, N.; Wlodawer, A. Crystal structure of A. fulgidus Rio2 defines a new family of serine protein kinases (2004), Structure, 12, 1585-1594.
[Price 2006] Price, M.A. CKI, there's more than one: casein kinase I family members in Wnt and Hedgehog signaling (2006), Genes Dev., 20, 399-410.
[LaRonde-LeBlanc 2005] LaRonde-LeBlanc, N.; Guszczynski, T.; Copeland, T.; Wlodawer, A. Autophosphorylation of Archaeoglobus fulgidus Rio2 and crystal structures of its nucleotide-metal ion complexes (2005), FEBS J., 272, 2800-2810.
[Laronde-Leblanc 2005] Laronde-Leblanc, N.; Guszczynski, T.; Copeland, T.; Wlodawer, A. Structure and activity of the atypical serine kinase Rio1 (2005), FEBS J., 272, 3698-3713.
[Lebska 2010] Lebska, M.; Ciesielski, A.; Szymona, L.; Godecka, L.; Lewandowska-Gnatowska, E.; Szczegielniak, J.; Muszynska, G. Phosphorylation of maize eukaryotic translation initiation factor 5A (eIF5A) by casein kinase 2: Identification of phosphorylated residue and influence on intracellular localization of eIF5A (2010), J. Biol. Chem., 285, 6217-6226.
[Kiburu 2012] Kiburu, I.N.; LaRonde-LeBlanc, N. Interaction of Rio1 kinase with toyocamycin reveals a conformational switch that controls oligomeric state and catalytic activity (2012), PLoS ONE, 7, e37371.
[Guerra 1998] Guerra, B.; Niefind, K.; Pinna, L.A.; Schomburg, D.; Issinger, O.G. Expression, purification and crystallization of the catalytic subunit of protein kinase CK2 from Zea mays (1998), Acta Crystallogr. Sect. D, 54, 143-145.
[Niefind 1998] Niefind, K.; Guerra, B.; Pinna, L.A.; Issinger, O.G.; Schomburg, D. Crystal structure of the catalytic subunit of protein kinase CK2 from Zea mays at 2.1 A resolution (1998), EMBO J., 17, 2451-2462.
[Niefind 1999] Niefind, K.; Pütter, M.; Guerra, B.; Issinger, O.G.; Schomburg, D. GTP plus water mimic ATP in the active site of protein kinase CK2 (1999), Nat. Struct. Biol., 6, 1100-1103.
[Xie 2015a] Xie, J.; Belosevic, M. Functional characterization of receptor-interacting serine/threonine kinase 2 (RIP2) of the goldfish (Carassius auratus L.) (2015), Dev. Comp. Immunol., 48, 76-85.
[Rajpurohit 2013a] Rajpurohit, Y.; Misra, H. Structure-function study of deinococcal serine/threonine protein kinase implicates its kinase activity and DNA repair protein phosphorylation roles in radioresistance of Deinococcus radiodurans (2013), Int. J. Biochem. Cell Biol., 45, 2541-2552.
[Xie 2015b] Xie, J.; Belosevic, M. Functional characterization of receptor-interacting serine/threonine kinase 2 (RIP2) of the goldfish (Carassius auratus L.) (2015), Dev. Comp. Immunol., 48, 76-85 .
[Rajpurohit 2013b] Rajpurohit, Y.; Misra, H. Structure-function study of deinococcal serine/threonine protein kinase implicates its kinase activity and DNA repair protein phosphorylation roles in radioresistance of Deinococcus radiodurans (2013), Int. J. Biochem. Cell Biol., 45, 2541-2552 .